IRF3-mediated induction of type I IFN

Organism: Homo sapiens
Source: Reactome R-HSA-3270619; GO: positive regulation of type I interferon production (GO:0032481)

Part of: STING mediated induction of host immune responses

TANK-binding kinase 1 (TBK1) and interferon regulatory factor 3 (IRF3) are central regulators of type-I interferon induction during bacterial or viral infection. TBK1 was found to form complexes with distinct scaffolding proteins that appeared to target TBK1 to different subcellular compartments [Hemmi H et al 2004; Oganesyan G et al 2006; Chariot A et al 2002; Huang J et al 2005]. STING interacted with both TBK1 and IRF3. Once STING is stimulated, its C-terminus served as a signaling scaffold to recruit IRF3 anhd TBK1, which led to TBK1-dependent phosphorylation of IRF3. Phosphorylation of IRF3 promoted its dimerization and translocation to the nucleus, where it triggered the transcription of interferon stimulated genes (ISGs) (Tanaka Y and Chen ZJ 2012).
Evidence (PubMed): 22394562, 15210742, 16281057, 12133833, 16306936

Steps in order:

1. STING recruits TBK1 and IRF3
In dsDNA-stimulated human and mouse cells TBK1 has been shown to move to cytoplasmic punctate structures, where it associates with STING to induce IRF3 activation (Ishikawa et al. 2009, Saitoh et al. 2009, Sun et al. 2009, Tanaka & Chen 2012). Co-immunoprecipitation assays in HEK 293T cells expressing HA-tagged STING and Flag-tagged TBK1 showed that TBK1 directly interacts with STING. Moreover, glutathione S-transferase (GST) pull-down assays showed that recruitment of TBK1 by STING was enhanced upon c-di-GMP binding (Ouyang et al. 2012).
STING was reported to mediate TBK1-dependent activation of transcription factor IRF3 (Zhong B et al. 2008, Tanaka and Chen 2012). Both TBK1 and IRF3 can directly interact with STING through its C-terminal region (Tanaka & Chen 2012). A construct of human STING containing only 39 amino acid residues of its C-terminus (341 to 379) was sufficient to activate IRF3 in cytosolic extracts of HeLa cells. Further mutagenesis studies showed, that two residues, Ser366 and Leu374, within the C-terminal tail of STING were required for IRF3 binding and phosphorylation, but were dispensable for TBK1 binding and activation (Tanaka & Chen 2012). Thus, STING is thought to function as a scaffold to recruit cytosolic TBK1 and IRF3, which results in TBK1-dependent phosphorylation of IRF3. Importantly, though both STING monomers and dimers can bind TBK1, only STING dimers activates Type I IFN (Ouyang et al. 2012). The nucleotide binding domain and leucine-rich repeat-containing (NLR) protein NLRC3 interacts with STING and TBK1, reducing STING-TBK1 association and reduces the trafficking of STING to the perinuclear region, leading to decreased activation of innate immune cytokines (Zhang et al. 2014).
Reaction: 2 IRF3 [cytosol] + STING:STING [cytoplasmic vesicle membrane] + 2 TBK1 [cytosol] → STING:TBK1:IRF3 [cytoplasmic vesicle membrane]
Activated by: DNA-PK:microbial dsDNA [cytosol] | DDX41:c-di-AMP, c-di-GMP [cytosol] | DDX41:DDX41 ligand [cytosol] | STING:cGAMP [cytoplasmic vesicle membrane] (active unit: cGAMP) | MRE11:dsDNA [cytosol] | STING:c-di-GMP [cytoplasmic vesicle membrane] (active unit: c-di-GMP) | dsDNA:IFI16 [cytosol]
Inhibited by: TREX1 dimer [endoplasmic reticulum membrane] | NLRC3 [cytosol]
Where:
  STING:STING = complex of 2 K63polyUb-STING (STING1)
  K63polyUb-STING (STING1): with ubiquitinylated lysine at 150
  STING:TBK1:IRF3 = complex of 2 IRF3, STING:STING, 2 TBK1
  DNA-PK:microbial dsDNA = complex of Ku70:Ku80 heterodimer, PRKDC, DNA-PK ligands
  Ku70:Ku80 heterodimer = complex of XRCC6, XRCC5
  DNA-PK ligands = any of HBV dsDNA, VV dsDNA
  DDX41:c-di-AMP, c-di-GMP = complex of DDX41, c-di-AMP, c-di-GMP
  c-di-AMP, c-di-GMP = any of c-di-AMP, c-di-GMP
  c-di-AMP = cyclic purine dinucleotide
  TREX1 dimer = complex of 2 TREX1
  DDX41:DDX41 ligand = complex of DDX41, DDX41 viral ligand
  DDX41 viral ligand = any of HSV1 dsDNA, VV dsDNA
  STING:cGAMP = complex of STING:STING, cGAMP
  cGAMP = c-GMP-AMP(2-)
  MRE11:dsDNA = complex of MRE11A, dsDNA
  dsDNA = deoxyribonucleic acid
  STING:c-di-GMP = complex of c-di-GMP, STING:STING
  dsDNA:IFI16 = complex of IFI16 ligands, IFI16
  IFI16 ligands = any of VV dsDNA, viral DNA with 3' sticky ends, HSV1 dsDNA, L. monocytogenes dsDNA
  viral DNA with 3' sticky ends = complex of viral minus strand DNA with sticky 3' end, viral plus strand DNA with sticky 3' end
Evidence (PubMed): 22579474, 19776740, 22394562, 15210742, 16281057, 24560620, 12133833, 19433799, 19926846, 16306936, 18818105
Follows, from another pathway: IFI16 binds cytosolic dsDNA (in STING mediated induction of host immune responses); DDX41 binds bacterial c-di-AMP, c-di-GMP (in STING mediated induction of host immune responses); DDX41 binds viral dsDNA (in STING mediated induction of host immune responses); STING dimerization (in STING mediated induction of host immune responses); STING binds c-di-GMP (in STING mediated induction of host immune responses); STING binds cyclic GMP-AMP (in STING mediated induction of host immune responses)
Leads to: step 2

2. TBK1 is phosphorylated within STING:TBK1:IRF3 complex
TBK1 activity is regulated by phosphorylation of Ser-172 within the kinase activation loop [Kishore N et al 2002]. TBK1 phosphorylation is thought to be an autoactivation event. Biochemical analysis demonstrated that the kinase domain alone was sufficient to fully autoactivate TBK1 and was capable of phosphorylating both macromolecular and peptide substrates [Ma X et al 2012]. Furthermore, TBK1 can autophosphorylate at Ser-172 and autoactivate when overexpressed in HEK293 cells. Additionally, in co-transfection experiments wild type TBK1 associated with and phosphorylated the catalytically inactive mutant TBK1-(K38A) at Ser-172 [Clark K et al 2009]. Studies of the crystal structure of TBK1 in complex with a potent small-molecule inhibitor BX795 revealed that Ser-172 from one protomer is located in close proximity to the active site of the neighboring protomer, providing a snapshot of a potential transautoactivation reaction intermediate [Ma X et al 2012]. However, involvement of a distinct upstream activating kinase in the TBK1 phosphorylation should not be ruled out [Clark K et al 2009].
Reaction: STING:TBK1:IRF3 [cytoplasmic vesicle membrane] + 2 ATP [cytosol] → 2 ADP [cytosol] + STING:p-S172-TBK1:IRF3 [cytoplasmic vesicle membrane]
Where:
  STING:p-S172-TBK1:IRF3 = complex of 2 IRF3, 2 p-S172-TBK1, STING:STING
  p-S172-TBK1: with O-phospho-L-serine at 172
Evidence (PubMed): 22619329, 22394562, 11839743, 19307177
Leads to: step 3

3. IRF3 is phosphorylated by TBK1
IRF3 is activated through a two-step phosphorylation in the C-terminal domain mediated by TBK1 and/or IKKi, requiring Ser386 and/or Ser385- site 1; and a cluster of serine/threonine residues between Ser396 and Ser405- site 2 [Panne et al 2007]. Phosphorylated residues at site 2 (Ser396 - Ser405) alleviate autoinhibition to allow interaction with CBP (CREB-binding protein) and facilitate phosphorylation at site 1 (Ser385 or Ser386). Phosphorylation at site 1 is required for IRF3 dimerization.
Reaction: STING:p-S172-TBK1:IRF3 [cytoplasmic vesicle membrane] + 10 ATP [cytosol] → 10 ADP [cytosol] + 2 p-T,4S-IRF3 [cytosol] + STING:p-S172-TBK1 [cytoplasmic vesicle membrane]
Catalysed by: STING:p-S172-TBK1:IRF3 [cytoplasmic vesicle membrane], protein serine/threonine kinase activity (active unit: p-S172-TBK1) (EC 2.7.11.-)
Inhibited by: NLRP4:DTX4:STING:p-S172-TBK1:IRF3 [cytoplasmic vesicle membrane]
Where:
  p-T,4S-IRF3: with O-phospho-L-serine at 396, O-phospho-L-serine at 398, O-phospho-L-serine at 402, O-phospho-L-serine at 405, O-phospho-L-threonine at 404
  STING:p-S172-TBK1 = complex of 2 p-S172-TBK1, STING:STING
  NLRP4:DTX4:STING:p-S172-TBK1:IRF3 = complex of DTX4, NLRP4, STING:p-S172-TBK1:IRF3
Evidence (PubMed): 17526488, 22394562, 12692549
Leads to: step 4

4. p-T,4S-IRF3 is dimerized
IRF3 phosphorylation promotes IRF3 dimerization and nuclear translocation, which results in the production of type I interferons (IFNs).
Reaction: 2 p-T,4S-IRF3 → IRF3:IRF3 phosphorylated
Takes place in: cytosol
Where:
  IRF3:IRF3 phosphorylated = complex of 2 p-T,4S-IRF3
Evidence (PubMed): 17483521, 17526488, 11035028
Follows, from another pathway: Phosphorylation and release of IRF3 (in IRF3 mediated activation of type 1 IFN)
Leads to: step 5

5. Dimerized phospho-IRF3 migrates to the nucleus
IRF3-P:IRF3-P' is translocated from cytosol to nucleoplasm.
Reaction: IRF3:IRF3 phosphorylated [cytosol] → p-T,4S-IRF3:p-T,4S-IRF3 [nucleoplasm]
Where:
  p-T,4S-IRF3:p-T,4S-IRF3 = complex of 2 p-5S-IRF3
  p-5S-IRF3: with O-phospho-L-serine at 396, O-phospho-L-serine at 398, O-phospho-L-serine at 402, O-phospho-L-serine at 405, O-phospho-L-threonine at 404
Evidence (PubMed): 12692549
Leads on, in another pathway, to: Beta-catenin enhances association of IRF3 with CBP/p300 (in LRR FLII-interacting protein 1 (LRRFIP1) activates type I IFN production)

Members (13): DDX41, DTX4, IFI16, IRF3, MRE11, NLRC3, NLRP4, PRKDC, STING1, TBK1, TREX1, XRCC5, XRCC6